EC 1.17.1.5: nicotinate dehydrogenase

Other names: nicotinate hydroxylase; nicotinic acid hydroxylase
Class: Oxidoreductases (EC 1.-.-.-) > Acting on CH or CH2 groups (EC 1.17.-.-) > With NAD(+) or NADP(+) as acceptor (EC 1.17.1.-)
Reaction catalysed:
- nicotinate + NADP(+) + H2O = 6-hydroxynicotinate + NADPH + H(+)
Rhea reactions: nicotinate + NADP(+) + H2O = 6-hydroxynicotinate + NADPH + H(+) (RHEA:12236)
Comments:
- The enzyme is capable of acting on a variety of nicotinate analogs to varying degrees, including pyrazine-2-carboxylate, pyrazine 2,3-dicarboxylate, trigonelline and 6-methylnicotinate.
- The enzyme from Clostridium barkeri also possesses a catalytically essential, labile selenium that can be removed by reaction with cyanide.
- Forms part of the nicotinate-fermentation catabolism pathway in Eubacterium barkeri.
- Other enzymes involved in this pathway are EC 1.3.7.1, EC 3.5.2.18, EC 1.1.1.291, EC 5.4.99.4, EC 5.3.3.6, EC 4.2.1.85 and EC 4.1.3.32.
- Formerly EC 1.5.1.13.
Cofactors recorded on its proteins: Se-Mo-molybdopterin cytosine dinucleotide (2), FAD (1), [2Fe-2S] cluster (1)
Pathways recorded on its proteins:
- Cofactor degradation; nicotinate degradation; 6-hydroxynicotinate from nicotinate (4)

Swiss-Prot proteins (4 in 1 organisms):
- Eubacterium barkeri (Clostridium barkeri): ndhF (Q0QLF4), ndhL (Q0QLF2), ndhM (Q0QLF1), ndhS (Q0QLF3)
